Reaction: butanoyl-CoA:acetoacetate CoA-transferase
KEGG reaction R01365

Equation
Butanoyl-CoA + Acetoacetate <=> Butanoic acid + Acetoacetyl-CoA

Compounds
Butanoyl-CoA (C00136, C25H42N7O17P3S)
Acetoacetate (C00164, C4H6O3)
Butanoic acid (C00246, C4H8O2)
Acetoacetyl-CoA (C00332, C25H40N7O18P3S)

Substrate-product pairs
Butanoyl-CoA / Butanoic acid (RC00014)
Acetoacetate / Acetoacetyl-CoA (RC00014)

Pathways
Lysine degradation (map00310)
Metabolic pathways (map01100)

Enzymes
butyrate---acetoacetate CoA-transferase (EC 2.8.3.9)

Orthologs
acetate CoA/acetoacetate CoA-transferase alpha subunit (atoD, K01034): E. coli atoD
acetate CoA/acetoacetate CoA-transferase beta subunit (atoA, K01035): E. coli atoA

Cross-references
RHEA: 12964
